A compound

Properties
Formula: C5H10O5
Exact mass: 150.0528
Mol weight: 150.1299

Reactions
beta-L-Arabinofuranosyl-(1->2)-beta-L-arabinofuranose + H2O <=> 2 this compound (R10346, EC 3.2.1.185)

Name of this compound: beta-L-Arabinofuranose
KEGG compound C20569

Cross-references
PubChem: 172232306
PDB-CCD: FUB[PDBj]
